Hmgcs1, 3-hydroxy-3-methylglutaryl-CoA synthase 1 (soluble) (Rattus norvegicus)

Lipid-related gene in the LIPID MAPS Proteome Database (LMP012619). Gene ID 29637. UniProt P17425.

Map Location: 2q16
EC Number: 2.3.3.10
Summary: catalyzes the conversion of (S)-3-hydroxy-3-methylglutaryl-CoA and CoA to acetyl-CoA, acetoacetyl-CoA, and H2O [RGD, Feb 2006]
Catalytic Activity: Acetyl-CoA + H(2)O + acetoacetyl-CoA = (S)-3- hydroxy-3-methylglutaryl-CoA + CoA. {ECO:0000255 PROSITE- ProRule:PRU10116}.
Function: This enzyme condenses acetyl-CoA with acetoacetyl-CoA to form HMG-CoA, which is the substrate for HMG-CoA reductase.
Pathway: Metabolic intermediate biosynthesis; (R)-mevalonate biosynthesis; (R)-mevalonate from acetyl-CoA: step 2/3.
Similarity: Belongs to the HMG-CoA synthase family
Subcellular Location: Cytoplasm.
KEGG pathways: Butanoate metabolism; C5 isoprenoid biosynthesis, mevalonate pathway; Metabolic pathways; Synthesis and degradation of ketone bodies; Terpenoid backbone biosynthesis; Valine, leucine and isoleucine degradation
Reactome pathways: Activation of gene expression by SREBF (SREBP); Cholesterol biosynthesis; Fatty acid, triacylglycerol, and ketone body metabolism; Metabolism; Metabolism of lipids and lipoproteins; PPARA activates gene expression; Regulation of cholesterol biosynthesis by SREBP (SREBF); Regulation of lipid metabolism by Peroxisome proliferator-activated receptor alpha (PPARalpha)
GO function: drug binding (IDA); hydroxymethylglutaryl-CoA synthase activity (IDA); isomerase activity (IDA); organic acid binding (IDA); protein homodimerization activity (IDA)
GO process: brain development (IEP); cellular response to cholesterol (IEP); cellular response to follicle-stimulating hormone stimulus (IEP); cellular response to organic cyclic compound (IEP); cholesterol biosynthetic process (IEA); isoprenoid biosynthetic process (IEA); liver development (IEP); male gonad development (IEP); response to cholesterol (IEP); response to drug (IEP); response to gonadotropin (IEP); response to hormone (IEP); response to lipoprotein particle (IEP); response to low light intensity stimulus (IEP); response to organic cyclic compound (IEP); response to organic substance (IEP); response to organonitrogen compound (IDA); response to purine-containing compound (IEP); response to tellurium ion (IEP); response to vitamin E (IEP)
GO component: cytosol (IDA); nucleus (IEA); plasma membrane (IEA)
Domains: Hydroxymethylglutaryl-CoA synthase, eukaryotic; Hydroxymethylglutaryl-coenzyme A synthase C-terminal domain; Hydroxymethylglutaryl-coenzyme A synthase, N-terminal; Hydroxymethylglutaryl-coenzyme A synthase, active site; Thiolase-like; Thiolase-like, subgroup